SEED subsystem: COG1399

This is an experimental Subsystem encoding a conserved gene cluster around the following Roles:
- LSU ribosomal protein L32p
- COG1399 protein, clustered with ribosomal protein L32p